Drug: Mezigdomide (JAN/USAN)
KEGG drug D12000

## Properties
Formula: C32H30FN5O4
Exact mass: 567.2282
Mol weight: 567.61

## Efficacy
Antineoplastic

## Targets
CRBN

## Class
Antineoplastic
DG03350  Thalidomide derivative

## Classification
Drug groups > Antineoplastic > DG03350  Thalidomide derivative
Target-based classification of drugs > Not elsewhere classified > Cellular process > Ubiquitin system > CRBN

## Comment
Treatment of multiple myeloma

## Cross-references
CAS: 2259648-80-9
PubChem: 497620413
PDB-CCD: QFC[PDBj]
